L-carnitine degradation III (MetaCyc pathway; reactions matched in BKMS-react)

1. carnitine + NAD+ = 3-dehydrocarnitine + NADH + H+
   enzyme: carnitine 3-dehydrogenase (EC 1.1.1.108); (S)-carnitine 3-dehydrogenase (EC 1.1.1.254)
   note: Ref:1. Eur J Biochem 1968;6:196-201; natural substrates
   ids: KEGG R02395; MetaCyc CARNITINE-3-DEHYDROGENASE-RXN; SABIO-RK 1975; BRENDA BR29174,BS369941
2. acetyl-CoA + 3-dehydrocarnitine = betainyl-CoA + acetoacetate
   enzyme:  (EC 2.3.1.M85)
   note: natural substrates
   ids: MetaCyc RXN-20778
3. betainyl-CoA + H2O = glycine betaine + coenzyme A + H+
   enzyme:  (EC 3.1.2.M6)
   note: natural substrates
   ids: MetaCyc RXN-22883
Gene names in square brackets are Swiss-Prot proteins with that EC number.